Organism: Mus musculus
Source: PhosphoSitePlus kinase-substrate dataset
Notation: residue and position, then seven residues on each side, with modifiable residues in lower case

Substrates (11):
- Ctnnb1 (catenin beta 1): S45 GATtTAPsLsGkGNP (in vivo and in vitro, human kinase); T41 GIHsGATtTAPsLsG (in vivo and in vitro, human kinase)
- Dnmt1 (DNA methyltransferase 1): S146 ksDsDtLsVEtsPss (in vitro)
- Dvl1 (dishevelled segment polarity protein 1): S139 DNETGTEsMVsHRRE in Dishevelled (in vivo and in vitro, human kinase); S142 TGTEsMVsHRRERAR in Dishevelled (in vivo and in vitro, human kinase)
- Fmr1 (fragile X messenger ribonucleoprotein 1): S499 NSEAsNAsETESDHR in FXMRP1_C_core (in vitro, human kinase)
- Lpin1 (lipin 1): S483 VGGsGIDsGVEsTSD (in vivo); S487 GIDsGVEsTSDSLRD (in vivo)
- Per1 (period circadian clock 1): S714 ALANKAEsVVSVTSQ (in vivo and in vitro, human kinase); S661 SSSYTASsAsDDDKQ (in vivo and in vitro); S663 SYTASsAsDDDKQRA (in vivo and in vitro)
- Per2 (period circadian clock 2): S659 TLPGKAEsVVsLTSQ (in vivo and in vitro)
- Ppp1r1b (protein phosphatase 1, regulatory inhibitor subunit 1B): S130 EEDEEEDsQAEVLKG in DARPP-32 (in vivo)
- Snca (synuclein, alpha): T64 EKtKEQVtNVGGAVV in Synuclein (in vivo, human kinase)
- Trp53 (transformation related protein 53): S12 EEsQsDIsLELPLsQ in P53_TAD (in vivo and in vitro, human kinase); S7 _MTAMEEsQsDIsLE (in vivo and in vitro, human kinase); S9 TAMEEsQsDIsLELP in P53_TAD (in vivo and in vitro, human kinase)
- Zbed3 (zinc finger, BED type containing 3): S111 MPCPPPPsPtMAAEG (in vivo, human kinase); T113 CPPPPsPtMAAEGDW (in vivo, human kinase)

Kinase: Csnk1e (casein kinase 1, epsilon)
